# CD39
Organism: Homo sapiens
Source: CellChatDB complex, pathway

Members (6):
ADORA1, ADORA2A, ADORA2B, ADORA3, ENTPD1, TMIGD3